Organism: Trichlorobacter lovleyi (strain ATCC BAA-1151 / DSM 17278 / SZ) (Geobacter lovleyi)

Member: 2-dehydro-3-deoxyphosphooctonate aldolase, gene kdsA (Glov_2172), UniProt B3E467, EC 2.5.1.55
  D-arabinose 5-phosphate + phosphoenolpyruvate + H2O = 3-deoxy-alpha-D-manno-2-octulosonate-8-phosphate + phosphate [RHEA:14053]
  Location: Cytoplasm
  Evidence for the pathway: by sequence model
Member: 3-deoxy-manno-octulosonate cytidylyltransferase, gene kdsB (Glov_1728), UniProt B3EAK6, EC 2.7.7.38
  3-deoxy-alpha-D-manno-oct-2-ulosonate + CTP = CMP-3-deoxy-beta-D-manno-octulosonate + diphosphate [RHEA:23448]
  Location: Cytoplasm
  Function: Activates KDO (a required 8-carbon sugar) for incorporation into bacterial lipopolysaccharide in Gram-negative bacteria.
  Evidence for the pathway: by sequence model

Pathway: lipopolysaccharide biosynthesis (bacterial outer membrane biogenesis) in Trichlorobacter lovleyi (strain ATCC BAA-1151 / DSM 17278 / SZ) (Geobacter lovleyi).
